Pathway figure: Innate immune system regulates two types of ICD through autophagy
Paper: Ferroptosis and pyroptosis are connected through autophagy: a new perspective of overcoming drug resistance. Peng Zhao, et al. Mol Cancer. 2025;24(NA). PMC11740669, F5
Text mining of the figure suggests these Homo sapiens genes: TLR4, MYD88, CGAS, GPX4, NLRP3, TBK1, POLG, NCOA4, LATS1, GSDMD

Caption: Innate immune system regulates two types of ICD through autophagy. The potential program may consist of three phases: the acute reaction phase, the autophagy promotion phase and the chronic reaction phase. During the acute reaction phase, TLR4 recognizes LPS and activates both TRIF and MyD88 signaling pathways. Subsequently, TAK1-TABs complex and IKK complex are activated in turn. Ultimately, NF-κB activation leads to nuclear translocation enabling NLRP3 and pro-IL-1β to initiate transcription. Meanwhile, the recognition of LPS by TLR4 triggers the activation of NLRP3 inflammasome, mediating NLRP3-Caspase-1-GSDMD pyroptosis and the release of IL-1β and IL-18. Intracellular LPS can directly activate caspase-4, caspase-5, and caspase-11 to induce GSDMD cleavage. Caspase-1, caspase-4, and caspase-5 can cleave pro-IL-18, leading to IL-18 activation and triggering pyroptosis. The cGAS recognizes intracellular double-stranded DNA and catalyzes cGAMP formation. Next STING is activated, causing STING to translocate from the endoplasmic reticulum to the Golgi apparatus. As a consequence, TBK1 and IKKε kinases are recruited and phosphorylated, where TBK1, upon phosphorylation, inversely catalyzes STING phosphorylation. Simultaneously, IKKε kinase drives IκB phosphorylation to subsequent ubiquitin-mediated degradation, leading to removal of the inhibition of NF-κB. Ultimately, the nuclear translocation of IRF3 and NF-κB drives multiple cytokine expression and secretion. Additionally, STING recruits NLRP3 to ER, where it deubiquitinates NLRP3, promoting inflammasome activation. Phosphorylated TBK1 phosphorylates P62. Phosphorylated P62 not only acts as an inflammatory mediator released extracellularly via the pyroptosis pathway, but also promotes autophagy. During the autophagy promotion phase, the STING pathway will be affected by autophagic degradation of STING via K63-linked ubiquitination. The ac4C in ULK1 mRNA by NAT10 increased ULK1 expression. ULK1-mediated STING Ser366 phosphorylation inhibits the phosphorylation of STING at the same site by TBK1, inhibiting NLRP3 expression, preventing pyroptosis and sustained innate immune signaling. If the activation signal of the innate immune system is difficult to eliminate, such as pathogens that have not been eliminated or DNA damage in the nucleus or mitochondria caused by the application of chemotherapy drugs and cellular senescence, the chronic reaction phase is entered. During the chronic reaction phase, STING directly binds NCOA4, decreasing the nuclear localization of NCOA4 and promoting ferritinophagy. Subsequently, increased LIP exacerbated mitochondrial damage and, together with other mitochondrial damage factors such as inhibition of the mtDNA replication and repair regulator POLG, inhibition of the mitochondrial transcription factor TFAM, or mitochondrial fusion mediated by STING-MFN1/2 interactions, co-induced the release of mtROS and mtDNA. Additionally, cGAS-STING phosphorylates YAP via STING/TBK1/LATS1 signaling axis, inhibiting YAP nuclear translocation and promoting its ubiquitin-mediated degradation. YAP inhibits ferritinophagy by disrupting the NCOA4-FTH1 interaction. Indirect inhibition of YAP by the cGAS-STING pathway then promotes ferritinophagy and mitochondrial damage. The activation of cGAS-STING requires GPX4. The pyroptosis pathway, GPX4 and the cGAS-STING pathway are inhibited with promoted autophagy. Consequently, promoted autophagy and excessive accumulation of lipid peroxidation become inevitable, leading cells toward ferroptosis
